# D-glucose:D-fructose oxidoreductase
KEGG reaction R00874

Equation
D-Fructose + D-Glucose <=> D-Glucono-1,5-lactone + D-Sorbitol

Compounds
* D-Glucose (C00031, C6H12O6)
* D-Fructose (C00095, C6H12O6)
* D-Glucono-1,5-lactone (C00198, C6H10O6)
* D-Sorbitol (C00794, C6H14O6)

Substrate-product pairs
* D-Glucose / D-Glucono-1,5-lactone (RC00066)
* D-Fructose / D-Sorbitol (RC00085)

Enzymes
* glucose-fructose oxidoreductase (EC 1.1.99.28)

Cross-references
* RHEA: 20640
